Pathway: L-methionine biosynthesis via de novo pathway
Organism: Nitrobacter hamburgensis (strain DSM 10229 / NCIMB 13809 / X14)

Class: Amino-acid biosynthesis

Sub-pathway: O-acetyl-L-homoserine from L-homoserine
Step 1 of 1: Homoserine O-acetyltransferase, gene metXA (Nham_0676), UniProt Q1QQD3, EC 2.3.1.31
  L-homoserine + acetyl-CoA = O-acetyl-L-homoserine + CoA [RHEA:13701]
  Location: Cytoplasm
  Function: Transfers an acetyl group from acetyl-CoA to L-homoserine, forming acetyl-L-homoserine.
  Evidence for the pathway: by sequence model
